MNXR161563: Phospholipid: diacylglycerol acyltransferase (18:2(9Z,12Z)/20:5(5Z,8Z,11Z,14Z,17Z)/18:2(9Z,12Z))

Reaction: 1,2-Diacyl-sn-glycerol(18:2(9Z,12Z)/20:5(5Z,8Z,11Z,14Z,17Z)) + Phosphatidylethanolamine(14:0/18:2(9Z,12Z)) = Triacylglycerol (18:2(9Z,12Z)/20:5(5Z,8Z,11Z,14Z,17Z)/18:2(9Z,12Z)) + 1-tetradecanoyl-sn-glycero-3-phosphoethanolamine
Not balanced or not checked.

The same reaction in each source database:
- BiGG PLDAGAT_LNA_EPA_LNA_PE_9_c (Phospholipid: diacylglycerol acyltransferase (18:2(9Z,12Z)/20:5(5Z,8Z,11Z,14Z,17Z)/18:2(9Z,12Z))): 1-Acyl-sn-glycero-3-phosphoethanolamine (n-C14:0) + Triacylglycerol (18:2(9Z,12Z)/20:5(5Z,8Z,11Z,14Z,17Z)/18:2(9Z,12Z)) = 1,2-Diacyl-sn-glycerol(18:2(9Z,12Z)/20:5(5Z,8Z,11Z,14Z,17Z)) + Phosphatidylethanolamine(14:0/18:2(9Z,12Z))
